Reaction: H(+) + 5alpha-pregnane-3,20-dione + NADPH = NADP(+) + 3alpha-hydroxy-5alpha-pregnan-20-one
Mass and charge balanced.
Compounds:
- H(+) (MNXM1; mnx:PROTON), H, charge 1, SMILES [H+]
- 5alpha-pregnane-3,20-dione (MNXM726449; chebi:28952), C21H32O2, charge 0, SMILES CC(=O)[C@H]1CC[C@H]2[C@@H]3CC[C@H]4CC(=O)CC[C@]4(C)[C@H]3CC[C@]12C
- NADPH (MNXM738702; chebi:57783), C21H26N7O17P3, charge -4, SMILES NC(=O)C1=CN([C@@H]2O[C@H](COP(=O)([O-])OP(=O)([O-])OC[C@H]3O[C@@H](N4C=NC5=C4N=CN=C5N)[C@H](OP(=O)([O-])[O-])[C@@H]3O)[C@@H](O)[C@H]2O)C=CC1
- NADP(+) (MNXM5; chebi:58349), C21H25N7O17P3, charge -3, SMILES NC(=O)C1=CC=C[N+]([C@@H]2O[C@H](COP(=O)([O-])OP(=O)([O-])OC[C@H]3O[C@@H](N4C=NC5=C4N=CN=C5N)[C@H](OP(=O)([O-])[O-])[C@@H]3O)[C@@H](O)[C@H]2O)=C1
- 3alpha-hydroxy-5alpha-pregnan-20-one (MNXM734600; chebi:50169), C21H34O2, charge 0, SMILES CC(=O)[C@H]1CC[C@H]2[C@@H]3CC[C@H]4C[C@H](O)CC[C@]4(C)[C@H]3CC[C@]12C

The same reaction in each source database:
- KEGG: 5alpha-Pregnane-3,20-dione + NADPH + H+ <=> Allopregnanolone + NADP+
- SABIO-RK: NADP+ + 3alpha-Hydroxy-5alpha-pregnan-20-one = H+ + NADPH + 5alpha-Pregnane-3,20-dione
- ModelSEED: NADPH + H+ + 5alpha-Pregnane-3,20-dione = NADP + 3-alpha-OH DHP
- VMH: Nicotinamide adenine dinucleotide phosphate + 3Alpha-Hydroxy-5Alpha-Pregnan-20-One => h + Nicotinamide adenine dinucleotide phosphate - reduced + 5alpha-Pregnane-3,20-dione

Names: 3alpha-hydroxy-5alpha-pregnan-20-one:NADP+ 3-oxidoreductase (A-specific); 3alpha-hydroxy-5alpha-pregnan-20-one:NADP+ 3-oxidoreductase(A-specific); R08957; 3(or 17)alpha-hydroxysteroid dehydrogenase; 3alpha-hydroxysteroid dehydrogenase (Re-specific); 3alpha-hydroxysteroid 3-dehydrogenase; 3alpha-hydroxysteroid 3-dehydrogenase (Si-specific)
EC numbers: 1.1.1.209 (3(or 17)alpha-hydroxysteroid dehydrogenase); 1.1.1.213 (3alpha-hydroxysteroid dehydrogenase (Re-specific)); 1.1.1.357 (3alpha-hydroxysteroid 3-dehydrogenase); 1.1.1.50 (3alpha-hydroxysteroid 3-dehydrogenase (Si-specific))
Source identifiers: KEGG R08957, SABIO-RK 13071, ModelSEED rxn14124, VMH HMR_2003
MetaNetX MNXR149752
